Relations of Homo sapiens MUC4 in Comparative Toxicogenomics Database, through Pathway Commons
Pathway Commons computed the links between genes from records about chemicals. Many just mean that two genes share a chemical or a treatment in the cited papers.

MUC4 has its expression controlled by IFNG [PMID 16007204]; NOG [PMID 27188386].
MUC4 has its state changed by CXCL8 [PMID 25435355, 28238931]; HSPA1A [PMID 25435355, 31730894].
MUC4 is affected by (R,R,R)-alpha-tocopherol [PMID 36372912]; 17beta-estradiol [PMID 17404688]; 5-aza-2'-deoxycytidine [PMID 19127263]; N(alpha)-methyl-L-tryptophan [PMID 31054353]; Ro 41-5253 [PMID 16007204]; SB 203580 [PMID 28049186]; Selenium [PMID 19244175]; aflatoxin B1 [PMID 30157460]; all-trans-retinoic acid [PMID 16007204]; aristolochic acid A [PMID 33212167]; benzo[a]pyrene [PMID 25435355, 27901495]; bis(2-ethylhexyl) phthalate [PMID 31163220]; butanal [PMID 26079696]; colforsin daropate hydrochloride [PMID 28049186]; dorsomorphin [PMID 27188386]; entinostat [PMID 26272509, 27188386]; glycerol [PMID 36372912]; glycidyl methacrylate [PMID 36641056]; ozone [PMID 23665308]; panobinostat [PMID 26272509, 27188386]; perfluorooctanoic acid [PMID 27153767]; progesterone [PMID 17404688]; propane-1,2-diol [PMID 36372912]; titanium dioxide [PMID 19695317, 27760801]; trichostatin A [PMID 19127263, 24935251, 26272509, 27188386].
MUC4 is affected by valproic acid [PMID 23179753, 24383497, 24935251, 25979313, 26272509, 27188386 and 2 more].